Reaction: 7-cyano-7-deazaguanine (CHEBI:45075) + 3 hydron (CHEBI:15378) + 2 NADPH(4-) (CHEBI:57783) => 7-ammoniomethyl-7-deazaguanine (CHEBI:58703) + 2 NADP(3-) (CHEBI:58349)

Mechanism proposal 1 (rating 3 of 3): The nitrile to amine conversion begins with the orientation of the substrate by seven key residues. The first stage of the mechanism is the activation of Cys194 by Asp201 which subsequently attacks the carbon of the nitrile group to form a C-S covalent bond. Secondly, NADPH facilitates a hydride transfer to the thoimidate intermediate. Then, following cleavage of the C-S bond a second hydride transfer occurs by a second NADPH molecule in the active site, forming the amine product.
Step 1. Asp201 activates Cys194 by deprotonation.
Step 2. Cys194 performs a nucleophilic attack on the nitrile carbon, forming a thioimidate intermediate.
Step 3. Protonation of Asp201 and the substrate; inferred by curator.
Step 4. Hydride transfer from NADPH to substrate.
Step 5. Cleavage of C-S covalent bond.
Step 6. Cys194 protonation by Asp201.
Step 7. Hydride transfer from a second NADPH molecule to carbon atom of imine.
Step 8. Protonation of amine group by water molecule from bulk solvent. Inferred by curator; protonation may occur outside active site.
Chemical components: bimolecular nucleophilic addition, inferred reaction step, overall product formed, hydride transfer, rate-determining step, unimolecular elimination by the conjugate base, intermediate collapse, intermediate formation, proton transfer
References: doi:10.1021/acscatal.5b00528; (PMID:29339556); doi:10.2210/pdb3uxj/pdb; (PMID:20875425); (PMID:27754868); (PMID:23595998); (PMID:17929836)

Catalytic residues:
- Cys188 (Cys194 in PDB 3uxj chain A, CATH 3.30.1130.10): covalently attached, nucleofuge, nucleophile, proton acceptor, proton donor
- Asp195 (Asp201 in PDB 3uxj chain A, CATH 3.30.1130.10): activator, proton acceptor, proton donor
- His227 (His233 in PDB 3uxj chain A, CATH 3.30.1130.10): electrostatic stabiliser
- Thr191 (Thr197 in PDB 3uxj chain A, CATH 3.30.1130.10): electrostatic stabiliser
- Glu228 (Glu234 in PDB 3uxj chain A, CATH 3.30.1130.10): electrostatic stabiliser

The enzyme is NADPH-dependent 7-cyano-7-deazaguanine reductase (EC 1.7.1.13), M-CSA entry 967. Reference protein: queF (Q9KTK0) of Vibrio cholerae serotype O1 (strain ATCC 39315 / El Tor Inaba N16961).
First discovered from the biosynthetic pathway of queuosine, QueF nitrile reductase is part of the tRNA biosynthetic pathway in the cytosol of bacteria. The role of QueF in this pathway is to catalyse the NADPH-dependent reduction of 7-cyano-7-deazaguanine (preQ0) to 7-aminomethyl-7-deazaguanine (preQ1) by a unique four-electron reduction of nitrile to amine. This pathway is crucial for the pathogenicity of bacteria and has the potential to be used in industrial catalysis of organic compounds.
